Pathway: UMP biosynthesis via de novo pathway
Organism: Rhizobium johnstonii (strain DSM 114642 / LMG 32736 / 3841) (Rhizobium leguminosarum bv. viciae)

Class: Pyrimidine metabolism

Sub-pathway: (S)-dihydroorotate from bicarbonate
Step 2 of 3: Aspartate carbamoyltransferase catalytic subunit, gene pyrB (RL1739), UniProt Q1MIH6, EC 2.1.3.2
  carbamoyl phosphate + L-aspartate = N-carbamoyl-L-aspartate + phosphate + H(+) [RHEA:20013]
  Evidence for the pathway: by sequence model
Step 3 of 3: Dihydroorotase, gene pyrC (RL0493), UniProt Q1MM16, EC 3.5.2.3
  (S)-dihydroorotate + H2O = N-carbamoyl-L-aspartate + H(+) [RHEA:24296]
  Cofactors: Zn(2+)
  Function: Catalyzes the reversible cyclization of carbamoyl aspartate to dihydroorotate.
  Evidence for the pathway: by sequence model

Sub-pathway: orotate from (S)-dihydroorotate (quinone route)
Step 1 of 1: Dihydroorotate dehydrogenase (quinone), gene pyrD (RL0572), UniProt Q1MLT8, EC 1.3.5.2
  (S)-dihydroorotate + a quinone = orotate + a quinol [RHEA:30187]
  Cofactors: FMN
  Location: Cell membrane; Peripheral membrane protein
  Evidence for the pathway: by sequence model

Sub-pathway: UMP from orotate
Step 1 of 2: Orotate phosphoribosyltransferase, gene pyrE (RL0501), UniProt Q1MM09, EC 2.4.2.10
  orotidine 5'-phosphate + diphosphate = orotate + 5-phospho-alpha-D-ribose 1-diphosphate [RHEA:10380]
  Cofactors: Mg(2+)
  Evidence for the pathway: by sequence model
Step 2 of 2: Orotidine 5'-phosphate decarboxylase, gene pyrF (RL0331), UniProt Q1MMI1, EC 4.1.1.23
  orotidine 5'-phosphate + H(+) = UMP + CO2 [RHEA:11596]
  Function: Catalyzes the decarboxylation of orotidine 5'-monophosphate (OMP) to uridine 5'-monophosphate (UMP).
  Evidence for the pathway: by sequence model
